Reaction: H2O + Complement component C4 <-> Complement component C4b + Complement component C4a (SABIO-RK)

Homo sapiens: Serine endopeptidases (EC 3.4.21).
  - H2O + Complement component C4 => Complement component C4b + Complement component C4a; rate law Michaelis-Menten; recombinant; pH 7.4, 37 °C; kcat/Km(Complement component C4) 690 ± 400 M^-1 s^-1, kcat 0.002 ± 0.001 s^-1, Km(Complement component C4) 2.7e-06 ± 2.4e-06 M
  - H2O + Complement component C4 => Complement component C4b + Complement component C4a; rate law Michaelis-Menten; recombinant; pH 7.4, 37 °C; Km(Complement component C4) 1.6e-06 ± 5e-07 M, kcat/Km(Complement component C4) 5.5e+05 ± 5e+04 M^-1 s^-1, kcat 0.9 ± 0.4 s^-1
  - Complement component C4 + H2O => Complement component C4a + Complement component C4b; rate law Michaelis-Menten; recombinant; pH 7.4, 37 °C; Km(Complement component C4) 4e-07 ± 2e-07 M, kcat 2 ± 1 s^-1, kcat/Km(Complement component C4) 5.7e+06 ± 5.5e+05 M^-1 s^-1
  - Complement component C4 + H2O => Complement component C4b + Complement component C4a; rate law Michaelis-Menten; recombinant; pH 7.4, 37 °C; Km(Complement component C4) 2e-06 ± 1e-06 M, kcat/Km(Complement component C4) 1.3e+05 ± 3e+04 M^-1 s^-1, kcat 0.2 ± 0.06 s^-1
Homo sapiens: mannan-binding lectin-associated serine protease-2 (EC 3.4.21.104), MASP2 (O00187), C4A (P0C0L4). Source: Substrate specificities of recombinant mannan-binding lectin-associated serine proteases-1 and -2 (PMID 11527969).
  - H2O + Complement component C4 + Complement component C4 => Complement component C4a + Complement component C4b; tissue plasma; rate law Michaelis-Menten; recombinant; pH 7.4, 37 °C; kcat/Km(Complement component C4) 5.67e+07 M^-1 s^-1, kcat 3.4 ± 0.9 s^-1, concentration(unknown compound) 2e-09 M, Km(Complement component C4) 6e-08 ± 1.5e-08 M, concentration(Complement component C4) 5e-08 to 5e-07 M
Homo sapiens: mannan-binding lectin-associated serine protease-2 (EC 3.4.21.104), C4A (P0C0L4), MASP2 (O00187). Source: Substrate specificities of recombinant mannan-binding lectin-associated serine proteases-1 and -2 (PMID 11527969).
  - Complement component C4 + Complement component C4 + H2O => Complement component C4b + Complement component C4a; tissue plasma; rate law Michaelis-Menten; recombinant; pH 7.4, 37 °C; concentration(unknown compound) 2e-09 M, kcat/Km(Complement component C4) 2.97e+07 M^-1 s^-1, kcat 2.2 ± 0.6 s^-1, concentration(Complement component C4) 5e-08 to 5e-07 M, Km(Complement component C4) 7.4e-08 ± 1.9e-08 M
Homo sapiens: complement subcomponent C_overbar_1s_ (EC 3.4.21.42), C1S (P09871), C4A (P0C0L4). Source: Substrate specificities of recombinant mannan-binding lectin-associated serine proteases-1 and -2 (PMID 11527969).
  - Complement component C4 + Complement component C4 + H2O => Complement component C4b + Complement component C4a; tissue plasma; rate law Michaelis-Menten; pH 7.4, 37 °C; Km(Complement component C4) 1.92e-06 ± 5e-07 M, concentration(unknown compound) 2e-09 M, kcat/Km(Complement component C4) 2.45e+06 M^-1 s^-1, kcat 4.7 ± 1.2 s^-1, concentration(Complement component C4) 1e-06 to 4e-06 M
Rattus norvegicus: mannan-binding lectin-associated serine protease-2 (EC 3.4.21.104), C4 (P08649), Masp2 (Q9JJS8). Source: Two mechanisms for mannose-binding protein modulation of the activity of its associated serine proteases (PMID 15060079).
  - H2O + Complement component C4 => Complement component C4a + Complement component C4b; tissue liver; kcat 6.2 ± 1.1 s^-1, Km(Complement component C4) 2.3e-07 ± 4e-08 M, kcat/Km(Complement component C4) 2.8e+07 ± 9e+06 M^-1 s^-1, concentration(Complement component C4) 5e-08 to 1e-06 M, concentration(Enzyme) 2.5e-10 M